N6-methyladenosine readers
Class: protein

Members:
- YTH N6-methyladenosine RNA binding protein C1: YTHDC1 (YTH N6-methyladenosine RNA binding protein C1)